Alpha-2,8-sialyltransferase 8B (gene ST8SIA2, UniProt Q92186, HMDBP14212); also called Sialyltransferase 8B, Sialyltransferase St8Sia II, Sialyltransferase X, SIAT8-B, ST8SiaII, STX

Organism: Homo sapiens
EC: 2.4.3.-
Specific function: May transfer sialic acid through alpha-2,8-linkages to the alpha-2,3-linked and alpha-2,6-linked sialic acid of N-linked oligosaccharides of glycoproteins and may be involved in PSA (polysialic acid) expression.
Domains: Glyco_transf_29 (PF00777)

Pathways:
protein glycosylation

Gene Ontology:
Biological process: N-glycan processing; ganglioside biosynthetic process; nervous system development; carbohydrate metabolic process; oligosaccharide metabolic process; cellular protein modification process; protein glycosylation
Cellular component: Golgi membrane; early endosome; integral to membrane; recycling endosome
Molecular function: sialic acid binding; alpha-N-acetylneuraminate alpha-2,8-sialyltransferase activity

References:
PMID 15489334, PMID 8027041, PMID 7559389, PMID 9054414